Organism: not recorded

## Reactions catalysed
(3S,5S)-Carbapenam-3-carboxylate + Oxoglutaric acid + Oxygen <=> (5R)-Carbapenem-3-carboxylate + Succinic acid + Carbon dioxide + Water
OA-6129 A + Oxoglutaric acid + Oxygen <=> OA-6129 B2 + Succinic acid + Carbon dioxide

Enzyme or complex: Putative oxigenase (SCATT_p08990, UniProt G8XDE6)